RHEA:19965: dimethylpropiothetin dethiomethylase

Enzyme classification: EC 4.4.1.3, dimethylpropiothetin dethiomethylase
Equation: S,S-dimethyl-beta-propiothetin = acrylate + dimethyl sulfide + H(+)
Left side:
- S,S-dimethyl-beta-propiothetin [S,S-dimethyl-β-propiothetin]: CHEBI:16457; formula C5H10O2S, charge 0; SMILES C[S+](C)CCC(=O)[O-]
Right side:
- acrylate: CHEBI:37080; formula C3H3O2, charge -1; SMILES C=CC(=O)[O-]
- dimethyl sulfide: CHEBI:17437; formula C2H6S, charge 0; SMILES CSC
- H(+) [hydron]: CHEBI:15378; formula H, charge 1; SMILES [H+]
Reaction SMILES (left to right): C[S+](C)CCC(=O)[O-]>>C=CC(=O)[O-].CSC.[H+]
Status: approved, chemically balanced.
Gene Ontology function: GO:0047869 dimethylpropiothetin dethiomethylase activity
Cross-references: MetaCyc DIMETHYLPROPIOTHETIN-DETHIOMETHYLASE-RXN; KEGG R02574

Enzymes curated in Swiss-Prot (18 proteins, 10 organisms):
- Alcaligenes faecalis: dddY, Dimethylsulfoniopropionate lyase DddY (E7DDH2; physiological direction left-to-right; experimental; PMID:21248856)
- Emiliania huxleyi (Coccolithophore) (Pontosphaera huxleyi): ALMA1, Dimethylsulfoniopropionate lyase 1 (P0DN21; experimental; PMID:26113722); ALMA2, Dimethylsulfoniopropionate lyase 2 (P0DN23; by similarity)
- Roseovarius nubinhibens (strain ATCC BAA-591 / DSM 15170 / ISM): dddP, Dimethylsulfoniopropionate lyase DddP (A3SK19; experimental; PMID:20378650)
- Ruegeria lacuscaerulensis (strain DSM 11314 / KCTC 2953 / ITI-1157) (Silicibacter lacuscaerulensis): dddQ, Dimethylsulfoniopropionate lyase DddQ (D0CY60; experimental; PMID:24395783)
- Ruegeria pomeroyi (strain ATCC 700808 / DSM 15171 / DSS-3) (Silicibacter pomeroyi): dddQ, Dimethylsulfoniopropionate lyase DddQ (Q5LT18; by similarity); dddW, Dimethylsulfoniopropionate lyase DddW (Q5LW89; experimental; PMID:25993446)
- Cereibacter sphaeroides (strain ATCC 17023 / DSM 158 / JCM 6121 / CCUG 31486 / LMG 2827 / NBRC 12203 / NCIMB 8253 / ATH 2.4.1.) (Rhodobacter sphaeroides): dddL, Putative dimethylsulfoniopropionate lyase DddL (Q3J6L0; curator inference; PMID:21249136)
- Durusdinium sp. clade D (Symbiodinium sp. clade D): ALMA1, Dimethylsulfoniopropionate lyase (P0DN22; by similarity)
- Emiliania huxleyi (strain CCMP1516): ALMA7, Dimethylsulfoniopropionate lyase 7 (R1CW23; by similarity); ALMA2, Dimethylsulfoniopropionate lyase 2 (R1DS73; by similarity); ALMA5, Dimethylsulfoniopropionate lyase 5 (R1ENF4; by similarity); ALMA4, Dimethylsulfoniopropionate lyase 4 (R1ERP2; by similarity); ALMA6, Dimethylsulfoniopropionate lyase 6 (R1F493; by similarity); ALMA1, Dimethylsulfoniopropionate lyase 1 (R1F9H0; by similarity); ALMA3, Dimethylsulfoniopropionate lyase 3 (R1G6M4; by similarity)
- Roseobacter denitrificans (strain ATCC 33942 / OCh 114) (Erythrobacter sp. (strain OCh 114)) (Roseobacter denitrificans): dddP, Dimethylsulfoniopropionate lyase DddP (Q166H0; by similarity)
- Shewanella woodyi (strain ATCC 51908 / MS32): dddY, Dimethylsulfoniopropionate lyase DddY (B1KN81; by similarity)

Literature: PMID:11425733, PMID:25993446, PMID:20378650, PMID:24395783, PMID:21249136, PMID:26113722, PMID:10543825
